Curated chemical-gene interactions, Comparative Toxicogenomics Database
Organism: Macaca fascicularis

Interactions in context:
- CYP2C19 protein affects the metabolism of the compound (PMID 16648389)
- CYP2C19 protein results in increased metabolism of the compound (PMID 21347438)
- CYP2C76 protein affects the metabolism of the compound (PMID 16648389)
- CYP2C76 protein results in increased metabolism of the compound (PMID 21347438)
- CYP2C93 protein results in increased metabolism of the compound (PMID 21347438)

Compound: Tolbutamide (MeSH D014044)
